Peptidyl-diphthamide biosynthesis in Thermococcus kodakarensis (strain ATCC BAA-918 / JCM 12380 / KOD1) (Pyrococcus kodakaraensis (strain KOD1))

Class: Protein modification

Member: Diphthine synthase, gene dphB (TK0106), UniProt Q5JFE7, EC 2.1.1.98
  2-[(3S)-amino-3-carboxypropyl]-L-histidyl-[translation elongation factor 2] + 3 S-adenosyl-L-methionine = diphthine-[translation elongation factor 2] + 3 S-adenosyl-L-homocysteine + 3 H(+) [RHEA:36415]
  Function: S-adenosyl-L-methionine-dependent methyltransferase that catalyzes the trimethylation of the amino group of the modified target histidine residue in translation elongation factor 2 (EF-2), to form an intermediate called diphthine. The three successive methylation reactions represent the second step of diphthamide biosynthesis.
  Evidence for the pathway: by sequence model
